Reaction: S-adenosyl-L-homocysteine + oxyayanin B = S-adenosyl-L-methionine + 3',4',5,6-tetrahydroxy-3,7-dimethoxyflavone
Mass and charge balanced.
Compounds:
- S-adenosyl-L-homocysteine (MNXM1102167; chebi:57856), C14H20N6O5S, charge 0, SMILES NC1=NC=NC2=C1N=CN2[C@@H]1O[C@H](CSCC[C@H]([NH3+])C(=O)[O-])[C@@H](O)[C@H]1O
- oxyayanin B (MNXM725101; chebi:7855), C18H16O8, charge 0, SMILES COC1=CC2=C(C(=O)C(OC)=C(C3=CC(O)=C(OC)C=C3)O2)C(O)=C1O
- S-adenosyl-L-methionine (MNXM1363767; chebi:59789), C15H23N6O5S, charge 1, SMILES C[S+](CC[C@H]([NH3+])C(=O)[O-])C[C@H]1O[C@@H](N2C=NC3=C2N=CN=C3N)[C@H](O)[C@@H]1O
- 3',4',5,6-tetrahydroxy-3,7-dimethoxyflavone (MNXM3830; chebi:77769), C17H13O8, charge -1, SMILES COC1=CC2=C(C(=O)C(OC)=C(C3=CC(O)=C(O)C=C3)O2)C([O-])=C1O

The same reaction in each source database:
- MetaCyc: S-adenosyl-L-methionine + 3,7-dimethylquercetagetin => 3,7,4'-trimethylquercetagetin + S-adenosyl-L-homocysteine + H+
- ModelSEED: S-Adenosyl-L-methionine + 3',4',5,6-Tetrahydroxy-3,7-dimethoxyflavone = S-Adenosyl-homocysteine + H+ + Oxyayanin B

Names: 3,7-dimethylquercetagetin 4'-methyltransferase
EC numbers: 2.1.1
Source identifiers: MetaCyc RXN-13842, ModelSEED rxn46902
MetaNetX MNXR143887
